Automatic matches of the figure's words to Homo sapiens gene names (unchecked): FKBP5, JAK1, TNF, IL19, STAT5A, JAK2, TRAF2, CASP3, PTPN11
Automatic matches of the figure's words to Mus musculus gene names (unchecked): Fkbp5, Jak1, Tnf, Il19, Stat5a, Jak2, Traf2, Rip, Casp3, Ptpn11

Caption: Mapped proteins and genes in the glucocorticoid receptor signaling pathway, the role of JAK2 in the hormone-like cytokine signaling pathway, and the TNFR1 signaling pathway.
Paper: Regulation of Gut Microbiota Disrupts the Glucocorticoid Receptor Pathway and Inflammation-related Pathways in the Mouse Hippocampus. Xuechen Rao, et al. Exp Neurobiol. 2021 Feb 28;30(1):59-72. PMC7926043, F8
Pathway figure: Mapped proteins and genes in the glucocorticoid receptor signaling pathway, the role of JAK2 in the hormone-like cytokine signaling pathway, and the TNFR1 signaling pathway
